Organism: Homo sapiens
Source: DisGeNet, disease

Members (8):
- FIG4, HOXD10, LRSAM1, MORC2, MPZ, PMP22, SLC25A46, TRPV4

Category: Charcot-Marie-Tooth Disease, Type Ib